thiamine pyrophosphate salvage IV (yeast)

Organism: Arabidopsis thaliana
Source: AraCyc PMN 17

Reactions in order:
1. H2O + thiamine => H+ + 5-(2-hydroxyethyl)-4-methylthiazole + 4-amino-2-methyl-5-pyrimidinemethanol (EC 3.5.99.2; THIAMINASE-RXN)
   enzyme: aminopyrimidine aminohydrolase, encoded by AT5G32470, AT3G16990
2. ATP + 5-(2-hydroxyethyl)-4-methylthiazole => H+ + ADP + 4-methyl-5-(2-phosphooxyethyl)thiazole (EC 2.7.1.50; THIAZOLSYN3-RXN)
   enzyme: hydroxyethylthiazole kinase, encoded by AT3G24030
3. 4-methyl-5-(2-phosphooxyethyl)thiazole + 4-amino-2-methyl-5-(diphosphooxymethyl)pyrimidine + H+ => thiamine phosphate + pyrophosphate (EC 2.5.1.3; THI-P-SYN-RXN)
   enzyme: thiamin monophosphate pyrophosphorylase, encoded by TH1 (AT1G22940); located in chloroplast; evidence: PMID 17174261, 15326535, 9700068, 10382260, 16826377, 16666289, 17696876. Note: The TH1 gene encodes a multifunctional, chloroplast-localized protein capable of catalyzing several sequential steps in thiamine (vitamin B1) biosynthesis [PMID 17174261]. First, it leads to the production of 4-amino-2-methyl-5-(diphosphooxymethyl)pyrimidine (HMP-PP) the pyrimidine heterocyclic subunit of thiamine. Then it catalyzes the condensation of HMP-PP and 4-methyl-5-(2-phosphooxyethyl)thiazole (HET-P) to form thiamine phosphate (TMP) [PMID 17174261, 16666289]. TH1 can also phosphorylate 4-amino-2-methyl-5-pyrimidinemethanol (HMP), to generate HMP-P [PMID 17174261], but the biological relevance of this reaction remains unknown because the THIC enzyme can produce HMP-P directly from the 5-amino-1-(5-phospho-β-D-ribosyl)imidazole (AIR) precursor [PMID 15326535]. th1 mutants are thiamine auxotrophs that remain incapable of producing TMP even when supplied with exogenous HMP-PP or HET-P [PMID 16666289, 17174261]. Because vitamin B1 is a required cofactor for many enzymes involved in primary metabolism, TH1, a single copy enzyme, is essential for viability. TH1 in Arabidopsis and other plants [PMID 9700068] differs from related biosynthetic enzymes in E.coli and yeast. Three different proteins provide the comparable kinase (PdxK, ThiD) and pyrophosphorylase (ThiE) activities in E.coli (rev. in [PMID 10382260]). Meanwhile, S. cerevisiae has a bifunctional enzyme, but, instead of combining an N-terminal HMP-P kinase and with a C-terminal TMPPase activity like TH1 [PMID 9700068], the yeast enzyme (Thi6) brings together an N-terminal TMPPase activity with a C-terminal HET kinase activity (rev in [PMID 16826377]). TMPPase activity was first associated with a ~100 kD peak isolated purified from Arabidopsis extracts using gel filtration [PMID 16666289], but the predicted molecular weight of the TH1 monomer is ~56 kD. Studies on the Zea mays homolog thi3 suggest that it may exist as a dimer [PMID 17696876]. Further experiments will be needed to determine whether TH1 is enzymatically active as a monomer or part of a complex.
   enzyme: thiamine phosphate synthase, encoded by AT1G21065
4. thiamine phosphate + H2O => thiamine + phosphate (EC 3.1.3.100; RXNQT-4191)
   enzyme: thiamine phosphate phosphatase, encoded by AT1G67440
   enzyme: thiamine monophosphate phosphatase, encoded by AT4G29530. Note: TMP phosphatase activity has been detected in partially purified Arabidopsis extracts. Gel filtration fractionation indicates that the protein associated with this activity has a low molecular weight (~10 kD) [PMID 16666289].
5. thiamine + ATP => H+ + thiamine pyrophosphate + AMP (EC 2.7.6.2; THIAMIN-PYROPHOSPHOKINASE-RXN)
   enzyme: thiamin pyrophosphokinase, encoded by TPK1 (AT1G02880); located in cytosol. Note: TPK1 is a cytosolic protein capable converting thiamine to TPP, the active form of vitamin B1 [PMID 17611796]. A close homolog, TPK2 (see thiamine pyrophosphokinase 2), performs a redundant function in Arabidopsis. Knocking out either one of these enzymes individually does not affect plant growth and development. But, plants that lack both TPK1 and TPK2 are thiamin auxotrophs that have a seedling lethal phenotype on unsupplemented media [PMID 17611796]. TPK1 and TPK2 are both active in the pH range of 6-8, with optimal activity at pH 7. TPK1 (45 ° C) has a higher optimal temperature than TPK2 (37 ° C), and TPK1 can also withstand higher temperatures than TPK2, which completely loses activity by 50 ° C. TPK1 (Km = 0.96 μm) has a slightly higher affinity for free thiamine than TPK2 (Km = 1.28 μm), but a slightly lower Vmax (8.4 vs. 9.6 pmol/sec). Neither enzyme has thiamine kinase activity, since they do not form thiamine phosphate in the presence of thiamine. They also do not phosphorylate TMP confirming that thiamine is their preferred substrate and that they add a diphosphate to it [PMID 17611796]. TPK1 and TPK2 show relatively similar mRNA expression patterns, with the highest level of expression in leaves. But, TPK1 is expressed at a notably higher level than TPK2 in the roots [PMID 17611796].
   enzyme: thiamin pyrophosphokinase, encoded by TPK2 (AT2G44750); located in cytosol. Note: TPK2 is a cytosolic protein capable converting thiamine to TPP, the active form of vitamin B1 [PMID 17611796]. A close homolog, TPK1 (see thiamine pyrophosphokinase 1), performs a redundant function in Arabidopsis. Knocking out either one of these enzymes individually does not affect plant growth and development. But, plants that lack both TPK1 and TPK2 are thiamin auxotrophs that have a seedling lethal phenotype on unsupplemented media [PMID 17611796]. TPK1 and TPK2 are both active in the pH range of 6-8, with optimal activity at pH 7. TPK1 (45 ° C) has a higher optimal temperature than TPK2 (37 ° C), and TPK1 can also withstand higher temperatures than TPK2, which completely loses activity by 50 ° C. TPK1 (Km = 0.96 μm) has a slightly higher affinity for free thiamine than TPK2 (Km = 1.28 μm), but a slightly lower Vmax (8.4 vs. 9.6 pmol/sec). Neither enzyme has thiamine kinase activity, since they do not form thiamine phosphate in the presence of thiamine. They also do not phosphorylate TMP confirming that thiamine is their preferred substrate and that they add a diphosphate to it [PMID 17611796]. TPK1 and TPK2 show relatively similar mRNA expression patterns, with the highest level of expression in leaves. But, TPK1 is expressed at a notably higher level than TPK2 in the roots [PMID 17611796].
   enzyme: thiamine diphosphokinase, encoded by AT5G19470, AT5G19460
6. ATP + 4-amino-2-methyl-5-pyrimidinemethanol => H+ + ADP + 4-amino-2-methyl-5-(phosphooxymethyl)pyrimidine (EC 2.7.1.49; OHMETPYRKIN-RXN)
   enzyme: 4-amino-2-methyl-5-hydroxymethylpyrimidine kinase, encoded by TH1 (AT1G22940); located in chloroplast; evidence: PMID 17174261, 15326535, 9700068, 10382260, 16826377, 16666289, 17696876. Note: The TH1 gene encodes a multifunctional, chloroplast-localized protein capable of catalyzing several sequential steps in thiamine (vitamin B1) biosynthesis [PMID 17174261]. First, it leads to the production of 4-amino-2-methyl-5-(diphosphooxymethyl)pyrimidine (HMP-PP) the pyrimidine heterocyclic subunit of thiamine. Then it catalyzes the condensation of HMP-PP and 4-methyl-5-(2-phosphooxyethyl)thiazole (HET-P) to form thiamine phosphate (TMP) [PMID 17174261, 16666289]. TH1 can also phosphorylate 4-amino-2-methyl-5-pyrimidinemethanol (HMP), to generate HMP-P [PMID 17174261], but the biological relevance of this reaction remains unknown because the THIC enzyme can produce HMP-P directly from the 5-amino-1-(5-phospho-β-D-ribosyl)imidazole (AIR) precursor [PMID 15326535]. th1 mutants are thiamine auxotrophs that remain incapable of producing TMP even when supplied with exogenous HMP-PP or HET-P [PMID 16666289, 17174261]. Because vitamin B1 is a required cofactor for many enzymes involved in primary metabolism, TH1, a single copy enzyme, is essential for viability. TH1 in Arabidopsis and other plants [PMID 9700068] differs from related biosynthetic enzymes in E.coli and yeast. Three different proteins provide the comparable kinase (PdxK, ThiD) and pyrophosphorylase (ThiE) activities in E.coli (rev. in [PMID 10382260]). Meanwhile, S. cerevisiae has a bifunctional enzyme, but, instead of combining an N-terminal HMP-P kinase and with a C-terminal TMPPase activity like TH1 [PMID 9700068], the yeast enzyme (Thi6) brings together an N-terminal TMPPase activity with a C-terminal HET kinase activity (rev in [PMID 16826377]). TMPPase activity was first associated with a ~100 kD peak isolated purified from Arabidopsis extracts using gel filtration [PMID 16666289], but the predicted molecular weight of the TH1 monomer is ~56 kD. Studies on the Zea mays homolog thi3 suggest that it may exist as a dimer [PMID 17696876]. Further experiments will be needed to determine whether TH1 is enzymatically active as a monomer or part of a complex.
   enzyme: hydroxymethylpyrimidine kinase, encoded by AT4G28706
   follows step 1
7. 4-amino-2-methyl-5-(phosphooxymethyl)pyrimidine + ATP => 4-amino-2-methyl-5-(diphosphooxymethyl)pyrimidine + ADP (EC 2.7.4.7; PYRIMSYN3-RXN)
   enzyme: 4-amino-2-methyl-5-hydroxymethylpyrimidine phosphate kinase, encoded by TH1 (AT1G22940); located in chloroplast; evidence: PMID 17174261, 15326535, 9700068, 10382260, 16826377, 16666289, 17696876. Note: The TH1 gene encodes a multifunctional, chloroplast-localized protein capable of catalyzing several sequential steps in thiamine (vitamin B1) biosynthesis [PMID 17174261]. First, it leads to the production of 4-amino-2-methyl-5-(diphosphooxymethyl)pyrimidine (HMP-PP) the pyrimidine heterocyclic subunit of thiamine. Then it catalyzes the condensation of HMP-PP and 4-methyl-5-(2-phosphooxyethyl)thiazole (HET-P) to form thiamine phosphate (TMP) [PMID 17174261, 16666289]. TH1 can also phosphorylate 4-amino-2-methyl-5-pyrimidinemethanol (HMP), to generate HMP-P [PMID 17174261], but the biological relevance of this reaction remains unknown because the THIC enzyme can produce HMP-P directly from the 5-amino-1-(5-phospho-β-D-ribosyl)imidazole (AIR) precursor [PMID 15326535]. th1 mutants are thiamine auxotrophs that remain incapable of producing TMP even when supplied with exogenous HMP-PP or HET-P [PMID 16666289, 17174261]. Because vitamin B1 is a required cofactor for many enzymes involved in primary metabolism, TH1, a single copy enzyme, is essential for viability. TH1 in Arabidopsis and other plants [PMID 9700068] differs from related biosynthetic enzymes in E.coli and yeast. Three different proteins provide the comparable kinase (PdxK, ThiD) and pyrophosphorylase (ThiE) activities in E.coli (rev. in [PMID 10382260]). Meanwhile, S. cerevisiae has a bifunctional enzyme, but, instead of combining an N-terminal HMP-P kinase and with a C-terminal TMPPase activity like TH1 [PMID 9700068], the yeast enzyme (Thi6) brings together an N-terminal TMPPase activity with a C-terminal HET kinase activity (rev in [PMID 16826377]). TMPPase activity was first associated with a ~100 kD peak isolated purified from Arabidopsis extracts using gel filtration [PMID 16666289], but the predicted molecular weight of the TH1 monomer is ~56 kD. Studies on the Zea mays homolog thi3 suggest that it may exist as a dimer [PMID 17696876]. Further experiments will be needed to determine whether TH1 is enzymatically active as a monomer or part of a complex.

Genes (12): AT5G32470, AT3G16990, AT3G24030, TH1, AT1G21065, emb1688, AT4G29530, TPK1, TPK2, NUDT24, NUDT20, AT4G28706

Identifier: PWY-7356
Pathway class: Thiamine Salvage
References: PMID 15709744, 3305065, 18028398, 15967475

Summary:
Supporting evidence for this pathway in Arabidopsis thaliana col: Enzyme(s) that catalyzes one or more of the key reactions in this pathway were predicted in Arabidopsis thaliana col. Summary from MetaCyc: Thiaminase II activity has been observed in bacteria [PMID 15709744] and fungi, more specifically in cell free extracts of Saccharomyces cerevisiae [PMID 3305065] but its physiological role remained unresolved for a long time. In bacteria a thiamine salvage pathway has been reported in which the key enzyme thiaminase II (TenA) catalyzed the hydrolysis of thiamine and thiamine analogs to form 4-amino-2-methyl-5-pyrimidinemethanol. The latter represents a precursor for the de novo biosynthesis of thiamine and its phosphorylated derivatives (see base-degraded thiamine salvage) [PMID 17618314, 17637774]. Saccharomyces cerevisiae employs an enzyme, i.e. THI20p which is characterized by unique properties, namely the display of both thiamine biosynthetic and degradation activities in one fusion protein. THI20 encodes a trifunctional protein which exhibits HMP kinase (EC 2.7.1.49) and HMP-P kinase (EC 2.7.4.7) from a dimeric structure of the N-terminal domain and thiaminase II activity (EC 3.5.99.2) from a dimeric structure of the C-terminal domain linked together through a loop and a short helix [PMID 15967475, 21904031]. Utilizing various mutant strains of yeast devoid of one or more activities of the trifunctional enzyme it could be shown that the thiaminase II activity was not required for the de novo biosynthesis of thiamine but was rather involved in the salvage of thiamine [PMID 18028398]. The thiamine degrading capacity of thiaminase II had been demonstrated in yeast [PMID 15967475] (this pathway) but THI20p was also able to hydrolyze thiamine analogs such as aminomethylpyrimidine (see base-degraded thiamine salvage) or oxythiamine and pyrithiamine (see thiamin formation from pyrithiamine and oxythiamine) [PMID 18028398]. It is known that yeast can take up both 4-amino-2-methyl-5-pyrimidinemethanol and 5-(2-hydroxyethyl)-4-methylthiazole from its environment [PMID 4591128, 3027234, 2407290] indicating that the trifunctional HMP/HMP-P kinase and thiaminase II can handle both endogenous and exogenous degradation products of thiamine. Thiaminase II had been demonstrated to significantly increase activity after the addition of ATP. This finding and the observation that 4-amino-2-methyl-5-pyrimidinemethanol, the direct product of the thiaminase II catalysis, is a strong inhibitor of that reaction implies the immediate phosphorylation by the HMP/HMP-P kinase activities of the same enzyme and strongly indicates that the physiological role of THI20 lies in the salvage pathway(s) of thiamine [PMID 18028398].
